MNXR130754: succinate-semialdehyde dehydrogenase (NAD(+))

Reaction: NADH + trans-1,2-Cyclopropanedicarboxylic acid = trans-1-Formyl-cyclopropan-2-carboxylic acid + NAD(+) + H2O
Not balanced or not checked.
EC numbers: 1.2.1.24 (succinate-semialdehyde dehydrogenase (NAD(+)))

The same reaction in each source database:
- SABIO-RK 11740: NAD+ + H2O + trans-1-Formyl-cyclopropan-2-carboxylic acid = NADH + H+ + trans-1,2-Cyclopropanedicarboxylic acid
